Pathway figure: Angiotensin II activates CaV1.2 Ca2+ channels through B‐arrestin2 and casein kinase 2 in mouse immature cardiomyocytes
Paper: Angiotensin II activates CaV1.2 Ca2+ channels through β‐arrestin2 and casein kinase 2 in mouse immature cardiomyocytes. Toshihide Kashihara, et al. J Physiol. 2017 Jul 1;595(13):4207-4225. PMC5491886, Figure 8
Possible Homo sapiens genes, matched automatically to the figure's text: CSNK2A2, CSNK2B, CACNA1C, CSNK2A1, DCT, SLC33A1

Caption: Schematic illustration of the AngII‐mediated activation of CaV1.2 channels in immature cardiomyocytes.
